# GAL11 regulon

Organism: Saccharomyces cerevisiae S288c
Source: YEASTRACT+
Targets: 867 genes: 0 with DNA binding evidence, 867 with expression evidence, 0 with both
Sign: positive means that the factor raises the gene's expression

RNA-seq - wt vs TF mutant (indirect evidence; Liang 2021, PMID 33356165). Strain BY4741. Condition: SC-Ura + 50 g/L isopropanol. Genes negatively regulated (10):
YDR278C, COS12, YHL041W, YNL140C, Q0255, YOL166W-A, YOR072W-B, YPL152W-A, YPR108W-A, ZOD1

RNA-seq - wt vs TF mutant (indirect evidence; Liang 2021, PMID 33356165). Strain BY4741. Condition: SC-Ura + 50 g/L isopropanol. Genes positively regulated (13):
YJR079W, YKR032W, YKR073C, YPL261C, ATP8, BI2, BI3, YBR298C-A, YCR108C, YDR194W-A, FMP49, RDN5-1, RDN5-2

Microarray analysis - WT vs TF Deletion (indirect evidence; Reimand 2010, PMID 20385592). Strain BY4741; S288C; R1158. Condition: Standard YPD conditions Dataset ewxtracted from The Longhorn Array Database (LAD). Transcription factor gene deletion. Genes negatively regulated (412):
YBR090C, TIM12, CMD1, YSY6, SEC66, YBR190W, RPL21A, ERV15, GPX2, DUT1, SRB6, RIB5, POP4, MIC12, MRPL37, MRPL27, FYV5, GRX1, CWH36, MRPL32, RBP95, RIM1, YCR043C, TAH1, IMG2,
AHC2, YCR090C, HMRA1, YCR097W-A, OST4, NHP2, RPL35A, RPL41A, RPL35B, RDI1, RPL41B, HNT1, EXP1, RPS16B, RPP1A, RPL31A, COX9, UBC9, RPS29B, USO1, MRP10, ATP16, YDR034C-A, EMC10, AIM7,
RPS13, PAA1, SSS1, MRX14, RUB1, MTQ2, TAF10, CSN9, HTB1, HTA1, PHM6, HNT2, TIM11, FCF1, CNL1, MOR1, FRQ1, ATP17, LSM6, YDR396W, NCB2, HPT1, RRP17, RPS17B, RPS18A,
GUK1, MFA1, RPL27B, CWC21, MZM1, RPL37B, SMT3, QCR7, BUD16, NOP16, NTF2, PRE1, SBH2, CHZ1, MXR1, CAJ1, ISD11, HMF1, LSM4, RPL23B, RPS26B, LSM5, RPL22B, STE2, BUD27,
SMX2, LOC1, MIC19, RPL29, YFR035C, IRC6, ANK1, EMC4, MTC3, COX13, RPS26A, RPL28, YGL102C, MMS2, MPC1, RPB9, AGA2, RPL24A, RPL30, LEU1, VMA7, THG1, RPS25A, ERV1, POP6,
RPL26B, ACB1, SPT4, RPL11B, RPS23A, YGR122C-A, RPL24B, TIM13, YGR182C, TRX2, RSM27, RTT102, PXR1, RPL14B, TIM10, RPL27A, RPS27B, CUP1-1, CUP1-2, NOP10, LRP1, LSM12, SPL2, RPL42B, RPC10,
MRPL6, BAT1, YIL168W, AIM20, RPL40A, TPM2, RPL16A, RRT14, RPS24B, ARC15, RPL34B, MMF1, APQ12, EMC5, SNL1, BAR1, URM1, SEC11, RPS22A, BUD19, GON7, ATG27, RPB4, RPS21B, ALB1,
PAM16, ISY1, APS2, RPA12, TMH11, STE18, RPL43B, SOD1, TIM8, URA1, YKT6, RPL17A, MRPL38, YKL169C, ELF1, RPS27A, SRP21, OAC1, VPH2, UTP11, YKL069W, YKL063C, TOA2, MDM35, CSE4,
SFT1, RPL14A, MRP17, MRPL13, RPS21A, RPL40B, COF1, EMC6, COX17, IRC25, SDO1, SNF7, COX12, TRX1, FCF2, RPL22A, BUD28, SND2, SPC3, FYV7, LCL2, YLR125W, RMP1, SMD3, RPS31,
APS1, RPL37A, YKE2, QRI5, RSA3, TOP3, SSP120, TMA7, RPS28B, SMD2, RPS30A, SEC72, ATP14, RPL38, YLR326W, RPS25B, YLR334C, GAS2, RPL26A, DIC1, YLR349W, GRX8, RPS22B, RPS29A, COX8,
RPL31B, URA4, RPN13, LSM3, YML108W, GIM5, YML089C, YML084W, ATP18, CFF1, BET5, RPL6A, SPC2, RCF1, RPS18B, RPS17A, MRPL39, AIM34, BUD22, UBC7, YMR046W-A, YMR057C, TVP18, ABF2, SDD2,
MED11, PKR1, CIN4, YMR158C-A, YMR193C-A, RPL36A, MRPL44, RPS10B, TAF9, RPL20A, YMR245W, COX7, TIF11, SAP30, MRPL33, RPS19B, HCH1, ATX1, GIS2, SUI1, MRX7, YNL184C, RPL42A, YNL150W, PGA2,
LSM7, YNL146W, FPR1, CPT1, YNL114C, CYB5, NOP15, SWS2, TOM7, OCA2, GPI15, HHF2, MRPL50, MPP6, YNR025C, HUB1, RSM19, CSS3, NOP8, RIB4, RPL25, MDH2, RPS19A, ZEO1, INO4,
ATP19, SDH5, RPS15, MIM1, HTZ1, TSR3, HSP10, TOM6, BUD21, OST2, RPS30B, TOA1, YOR203W, RPB10, RPB8, YOR225W, ISU2, RPL33B, TMA16, NAT5, CDC31, RBL2, CAF20, YOR277C, RDL1,
RDL2, RRP36, RPS10A, RRS1, RPL20B, SNC2, SNX3, RPS12, ATP15, RPL36B, YAR1, CHP1, NIP7, RTC6, CTI6, CBC2, DAP1, POC4, RPL33A, YPL142C, SPC29, YPL108W, YPL071C, MET31, EGD1,
MRPS16, RET3, ATP20, ERV2, RPL43A, YPR044C, YPR050C, MAK3, NHP6A, YPR053C, FCY1, LTP1, YAL045C, POP5, SNC1, MIX23, RPL32, SCS22, MRP21, RPL23A, YBL062W, IAI11, YBL028C, RPL19B, LSM2,
LDB7, HTA2, HTB2, NTH2, RER2, HHF1, HHT1, YBR062C, ALG14, UBC4, RPL19A, YER087C-A

Microarray analysis - WT vs TF Deletion (indirect evidence; Reimand 2010, PMID 20385592). Strain BY4741; S288C; R1158. Condition: Standard YPD conditions Dataset ewxtracted from The Longhorn Array Database (LAD). Transcription factor gene deletion. Genes positively regulated (432):
PHO3, TPS1, VMA2, ADH5, TOS1, SSE2, PGI1, YBR220C, PCS60, SSH1, HMLALPHA1, FUS1, LEU2, NFS1, PGS1, ADY2, PGK1, YCR013C, ELO2, MATALPHA1, THR4, CPR4, PAT1, ABP1, RDS1,
VCX1, SUB2, NOP1, RPL4B, SED1, ILT1, RLI1, GIS1, TMS1, SAC6, SSY1, SEC1, YDR187C, CCT6, NUP42, MSC2, TCP1, HEM1, LYS4, EXG2, DPL1, GIC2, YDR338C, HXT3, NPL3,
SAM2, PCM1, GLY1, YND1, GCD11, CHO1, SAH1, HOM3, FCY2, FCY21, UBP9, GDI1, OXA1, PDA1, YFL067W, TUB2, SAD1, YFR006W, GCN20, YFR018C, DUG1, RET2, ZRT1, GUS1, DOC1,
VRG4, TAF6, ARC1, MF(ALPHA)2, HNM1, SDS23, SCW11, YGL024W, STT3, ERG4, CUL3, PEX31, CAX4, RME1, CTT1, SPT6, ASN2, CYS4, CHO2, RTS3, RNR4, TYS1, CRH1, YGR201C, ZPR1,
YHB1, ENO1, YGR259C, TNA1, YGR272C, CWC22, SCW4, BGL2, ZUO1, GUT1, SPO11, AIM17, YHL017W, YHL008C, MRP4, LAG1, NEM1, ERG11, THR1, RPN1, SLT2, ERC1, SSZ1, YHR112C, DMA1,
EPT1, YCK1, DSE2, ENO2, GND1, GPI16, PTH1, ERG9, FLO5, YHR213W, YHR214W, YHR214W-A, IMD2, CSS1, RRD1, ATG32, CCT2, SIM1, PRM5, POR2, AVT7, YIL086C, THS1, SYG1, CST6,
SQT1, YIR016W, LYS1, YIR044C, HSP150, CIS3, YAK1, YJL017W, SAG1, TAH11, MIR1, TDA4, STE24, ATP2, YJR124C, MNS1, PMT4, YJR146W, HMS2, BAT2, YJR149W, SAC1, STE3, YKL177W, ZRT3,
PIR1, AVT3, TGL1, MBR1, MDH1, TEF4, NUP120, IXR1, LAC1, AUR1, PRY2, UTH1, NAP1, PTR2, GEX2, FRA1, DPS1, PSR1, ADE16, SMF3, AFB1, YLR041W, ERG3, SHM2, FRS1,
MEF1, EMP70, ALT1, CHA4, YPS3, CKI1, ACS2, YLR177W, SAM1, TOS4, SKG3, THI7, YSH1, CTS1, EXG1, YLR302C, MET17, ACO1, MID2, YLR339C, RPP0, TAL1, ELO3, YLR374C, SEC61,
YLR379W, CSR1, CST9, GAG1, IMD3, MRPL4, GAB1, YRF1-4, ERO1, ERG13, PHO84, NDI1, NAB6, ATR1, VAN1, CTK3, ALO1, TUB1, DAK1, CMP2, IMD4, AMD1, USA1, NSE5, PLB2,
ANY1, HXT2, SEC59, ERG5, MSN2, SEC14, NAM7, ISF1, ADH3, VBA1, PGM2, ASC1, ASI1, RIM11, TIF34, MME1, EAR1, TOM40, PFK2, GAS3, FMP42, BCH1, ROY1, CAT8, RIT1,
ADH2, ERR3, COS1, KRE1, VNX1, MCK1, SEC21, YNL285W, WSC2, PRM1, MET2, LYP1, YIF1, NRD1, CRS1, SLA2, LAP3, ALG9, SSB2, YNL190W, TDA7, INN1, YNL115C, EOS1, MLF3,
SUN4, YNL057W, POR1, SFB2, LAP2, CRZ1, PUB1, SEC12, ALG12, YNR042W, AGA1, HOL1, BDS1, WSC3, ITR2, ADH1, CRT10, PRS5, SPE2, GAS5, TAT2, TOS7, PLB3, ALG6, SLG1,
RTS1, ROD1, AHC1, HMS1, RPL3, MSA1, ALG8, GYP1, NRT1, TGL5, LPX1, OST3, YVC1, CAT5, RGA1, THI72, MCA1, PTP2, MCT1, HER1, WTM2, MKK1, HES1, SRL1, YOR248W,
SEC63, GCD1, VPH1, MCH5, SLY41, FAA1, PMT3, PRO2, FRT1, SCD5, ALA1, PYK2, MEK1, PRT1, AMF1, RDR1, FEX1, ERR1, ERR2, FEX2, FUM1, CLN2, YPL247C, RBD2, FLC1,
RKM1, TPK2, MF(ALPHA)1, MRN1, PXA1, KES1, UME1, HOS3, SSU1, RLM1, GPI2, RGL1, TIM50, DIG1, CAM1, PMA2, SVL3, PHO85, MET12, CMR3, YME1, APL4, GLN1, VMA13, SMK1,
SEC8, TKL1, SPN1, PIN3, KRE6, CLN3, FUN19, PMT2, FUN26, TPD3, CYS3, MDM10, YAR061W, YAR062W, YAR064W, YAR068W, YAR075W, BNA4, ALG3, HEK2, PET9, SCT1, RPL4A, TIP1, TOK1,
LAS21, TDH1, YGR109W-A, LYS21, GIP2, YAL069W, YIL082W

Systematic name: YOL051W
Product: Gal11p
